MNXR137371: Transport of rhamnose, extracellular

Reaction: PMF [side 1] + alpha-D-rhamnose [side 1] = PMF [side 2] + alpha-D-rhamnose [side 2]
Mass and charge balanced. Transport between compartments.
Compounds:
- PMF (MNXM01; mnx:PMF), H, charge 1, SMILES [H+]
- alpha-D-rhamnose (MNXM15899; chebi:63152), C6H12O5, charge 0, SMILES C[C@H]1O[C@H](O)[C@@H](O)[C@@H](O)[C@@H]1O

The same reaction in each source database:
- ModelSEED rxn13129 (Transport of rhamnose, extracellular; Transport of rhamnose; U166): H+ [outside] + D-Rhamnose [outside] = H+ [inside] + D-Rhamnose [inside]
